EC 4.1.1.111: siroheme decarboxylase

Reaction catalysed:
- siroheme + 2 H(+) = 12,18-didecarboxysiroheme + 2 CO2
Comments:
- The enzyme from archaea is involved in an alternative heme biosynthesis pathway.
- The enzyme from denitrifying bacteria is involved in the heme d1 biosynthesis pathway.
Class: Lyases (EC 4.-.-.-) > Carbon-carbon lyases (EC 4.1.-.-) > Carboxy-lyases (EC 4.1.1.-)
Rhea reactions: siroheme + 2 H(+) = 12,18-didecarboxysiroheme + 2 CO2 (RHEA:19093)
Pathways recorded on its proteins:
- Porphyrin-containing compound metabolism (13)
- Porphyrin-containing compound metabolism; protoheme biosynthesis (8)

Swiss-Prot proteins (21 in 9 organisms):
- Desulfovibrio desulfuricans (strain ATCC 27774 / DSM 6949 / MB): Ddes_0286 (B8J364), Ddes_2018 (B8J3A4)
- Hydrogenobacter thermophilus (strain DSM 6534 / IAM 12695 / TK-6): nirDL (D3DFS4)
- Methanosarcina barkeri (strain Fusaro / DSM 804): ahbA (Q46CH6), ahbB (Q46CH5)
- Nitratidesulfovibrio vulgaris (strain ATCC 29579 / DSM 644 / CCUG 34227 / NCIMB 8303 / VKM B-1760 / Hildenborough) (Desulfovibrio vulgaris): ahbA (Q72DS5), ahbB (Q725I2)
- Oleidesulfovibrio alaskensis (strain ATCC BAA-1058 / DSM 17464 / G20) (Desulfovibrio alaskensis): ahbA (Q30Y72), ahbB (Q30WH3)
- Paracoccus denitrificans (strain Pd 1222): nirDL (Q51703)
- Paracoccus pantotrophus (Thiosphaera pantotropha): nirDL (I6UH61), nirG (I6TCK3), nirH (I6UF18)
- Pseudomonas aeruginosa (strain ATCC 15692 / DSM 22644 / CIP 104116 / JCM 14847 / LMG 12228 / 1C / PRS 101 / PAO1): nirD (P95412), nirG (P95414), nirH (P95415), nirL (P95413)
- Stutzerimonas stutzeri (Pseudomonas stutzeri): nirD (Q52522), nirG (Q52524), nirH (Q52525), nirL (Q52523)
